One subsystem of papla-GEM, a genome-scale metabolic model of Papiliotrema laurentii: 10 reactions and 5 genes.

reaction | equation | compartment | EC | gene rule | PMID
inositol-1,4,5-triphosphate 6-kinase, nucleus | 1D-myo-inositol 1,4,5-trisphosphate + ATP + H+ -> 1D-myo-inositol 1,4,5,6-tetrakisphosphate + ADP | nucleus | 2.7.1.151 | PAPLA_05651 | -
inositol-1,4,5,6- tetrakisphosphate 3-kinase, nucleus | 1D-myo-inositol 1,4,5,6-tetrakisphosphate + ATP + H+ -> ADP + myo-inositol 1,3,4,5,6-pentakisphosphate | nucleus | 2.7.1.151 | PAPLA_05651 | -
inositol-1,4,5-trisphosphate 3-kinase, nucleus | 1D-myo-inositol 1,4,5-trisphosphate + ATP + H+ -> 1D-myo-inositol 1,3,4,5-tetrakisphosphate + ADP | nucleus | 2.7.1.151 | PAPLA_05651 | -
inositol-1,3,4,5-triphosphate 6-kinase, nucleus | 1D-myo-inositol 1,3,4,5-tetrakisphosphate + ATP + H+ -> ADP + myo-inositol 1,3,4,5,6-pentakisphosphate | nucleus | 2.7.1.151 | PAPLA_05651 | -
serine palmitotransferase | L-serine + palmitoyl-CoA -> 3-ketosphinganine + carbon dioxide + coenzyme A | endoplasmic reticulum | 2.3.1.50 | PAPLA_00672 and PAPLA_05286 | -
L-aspartate transport | H+ [vacuole] + L-asparagine [vacuole] -> H+ [cytoplasm] + L-asparagine [cytoplasm] | several | - | PAPLA_00822 or PAPLA_02896 | -
L-glutamine transport | H+ [vacuole] + L-glutamine [vacuole] -> H+ [cytoplasm] + L-glutamine [cytoplasm] | several | - | PAPLA_00822 or PAPLA_02896 | -
L-isoleucine transport | H+ [vacuole] + L-isoleucine [vacuole] -> H+ [cytoplasm] + L-isoleucine [cytoplasm] | several | - | PAPLA_00822 or PAPLA_02896 | -
L-leucine transport, vacuoluar | H+ [vacuole] + L-leucine [vacuole] -> H+ [cytoplasm] + L-leucine [cytoplasm] | several | - | PAPLA_00822 or PAPLA_02896 | -
L-tyrosine transport | H+ [vacuole] + L-tyrosine [vacuole] -> H+ [cytoplasm] + L-tyrosine [cytoplasm] | several | - | PAPLA_00822 or PAPLA_02896 | -

Genes: PAPLA_05651, PAPLA_00672, PAPLA_05286, PAPLA_00822, PAPLA_02896

Subsystem: Autophagy - yeast